MNXR180470: Dihydroneopterin Dephosphorylase

Reaction: diphosphate + 7,8-Duhydro-D-neopterin + phosphate = Dihydroneopterin phosphate + 2 H2O
Not balanced or not checked.
Compounds:
- diphosphate (MNXM11; chebi:33019), HO7P2, charge -3, SMILES [H]OP(=O)([O-])OP(=O)([O-])[O-]
- 7,8-Duhydro-D-neopterin (MNXM489207; seedM:cpd29983)
- phosphate (MNXM9; chebi:43474), HO4P, charge -2, SMILES [H]OP(=O)([O-])[O-]
- Dihydroneopterin phosphate (MNXM1364434; seedM:cpd03521), C9H12N5O7P, charge -2, SMILES NC1=NC(=O)C2=C(NCC(C(=O)[C@H](O)COP(=O)([O-])[O-])N2)N1
- H2O (WATER; mnx:WATER), H2O, charge 0, SMILES [H]O[H]
EC numbers: 3.6.1.-

The same reaction in each source database:
- ModelSEED rxn33970 (Dihydroneopterin Dephosphorylase; JM_Cre_326): 2 H2O + Dihydroneopterin phosphate = Phosphate + PPi + 7,8-Duhydro-D-neopterin
